CCL24: innate immunity interactions
Curated in InnateDB. Organism: Homo sapiens.

CCL24 physically associates with CCR3 (physical association). competition binding, PMID 16102831
CCL24 physically associates with CCR3 (physical association). competition binding, eosinophil, PMID 9365122; nuclear magnetic resonance, PMID 10913244